Organism: Taxus chinensis (Chinese yew) (Taxus wallichiana var. chinensis)

Member: Baccatin III:3-amino-3-phenylpropanoyltransferase, gene BAPT, UniProt L7RYA3, EC 2.3.1.320
  baccatin III + (3R)-3-amino-3-phenylpropanoyl-CoA => 3'-N-debenzoyl-2'-deoxytaxol + CoA [RHEA:42488] PMID:37897038, PMID:38271490
  Evidence for the pathway: experimental (PMID:37897038, PMID:38271490)
Member: 11,12-secotaxane synthase, gene CYP725A54, UniProt A0AA38FCW0, EC 1.14.14.-
  Cofactors: heme
  Location: Endoplasmic reticulum membrane; Single-pass type II membrane protein
  Function: Monooxygenase involved in the biosynthesis of the natural product tetracyclic diterpenoid paclitaxel (taxol), a chemotherapy medication used against several types of solid cancers (PubMed:38129385). Catalyzes successive oxidations on C11 and C12 of taxa-4(5),11(12)-diene to produce 11,12-secotaxane (PubMed:38129385).
  Evidence for the pathway: experimental (PMID:38129385)
Member: 3'-N-debenzoyl-2'-deoxytaxol N-benzoyltransferase, gene DBTNBT, UniProt P0DXK4, EC 2.3.1.321
  3'-N-debenzoyltaxol + benzoyl-CoA => paclitaxel + CoA + H(+) [RHEA:33687] PMID:38271490
  Function: Acyltransferase involved in the biosynthesis of the natural product tetracyclic diterpenoid paclitaxel (taxol), a chemotherapy medication used against several types of solid cancers (PubMed:38271490, Ref.4). Catalyzes the stereoselective coupling of the surrogate substrate N-debenzoyl-(3'RS)-2'-deoxytaxol with benzoyl-CoA to form predominantly one 3'-epimer of 2'-deoxytaxol (PubMed:38271490, Ref.4). This enzymatic reaction constitutes the final acylation in the taxol biosynthetic pathway (PubMed:38271490, Ref.4). Supports also the conversion of 10-deacetyl-N-debenzoyl-taxol to 10-deacetyl-taxol (Ref.4).
  Evidence for the pathway: experimental (PMID:38271490)
Member: Phenylalanine aminomutase (L-beta-phenylalanine forming), gene PAM, UniProt Q68G84, EC 5.4.3.10, 4.3.1.24
  L-phenylalanine => (3R)-beta-phenylalanine [RHEA:34395] PMID:15878763, PMID:22113970, PMID:37897038, PMID:38271490
  L-phenylalanine => (E)-cinnamate + NH4(+) [RHEA:21384]
  Location: Cytoplasm
  Evidence for the pathway: experimental (PMID:38271490)
Member: Beta-phenylalanine coenzyme A ligase, gene PCL, UniProt A0AA38KJ08, EC 6.2.1.78, 6.2.1.12
  (E)-4-coumarate + ATP + CoA => (E)-4-coumaroyl-CoA + AMP + diphosphate [RHEA:19641] PMID:37897038
  (3R)-beta-phenylalanine + ATP + CoA => (3R)-3-amino-3-phenylpropanoyl-CoA + AMP + diphosphate [RHEA:86359] PMID:37897038
  Cofactors: Mg(2+)
  Location: Endoplasmic reticulum. Cytoplasm, cytosol
  Evidence for the pathway: experimental (PMID:37897038)
Member: Taxane 13-alpha-hydroxylase, gene T13aOH, UniProt A0AA38CBK4, EC 1.14.14.106
  taxa-4(20),11-dien-5alpha-ol + reduced [NADPH--hemoprotein reductase] + O2 => taxa-4(20),11-dien-5alpha,13alpha-diol + oxidized [NADPH--hemoprotein reductase] + H2O + H(+) [RHEA:18949] PMID:37897038, PMID:38271490
  Cofactors: heme
  Location: Endoplasmic reticulum membrane; Single-pass type II membrane protein
  Evidence for the pathway: experimental (PMID:37897038, PMID:38129385, PMID:38271490)
Member: Taxane 14-beta-hydroxylase, gene T14bOH, UniProt A0A291FAY5, EC 1.14.13.146
  10beta-hydroxytaxa-4(20),11-dien-5alpha-yl acetate + NADPH + O2 + H(+) => 10beta,14beta-dihydroxytaxa-4(20),11-dien-5alpha-yl acetate + NADP(+) + H2O [RHEA:31971]
  Cofactors: heme
  Location: Microsome membrane; Single-pass type II membrane protein
  Evidence for the pathway: by similarity
Member: Taxane 1-beta-hydroxylase, gene T1bOH, UniProt A0A291FB18, EC 1.14.14.192
  10-deacetyl-1-deoxybaccatin III + reduced [NADPH--hemoprotein reductase] + O2 => 10-deacetylbaccatin III + oxidized [NADPH--hemoprotein reductase] + H2O + H(+) [RHEA:62280] PMID:37897038
  taxusin + reduced [NADPH--hemoprotein reductase] + O2 => 1beta-hydroxytaxusin + oxidized [NADPH--hemoprotein reductase] + H2O + H(+) [RHEA:85251] PMID:37897038
  Cofactors: heme
  Location: Endoplasmic reticulum membrane; Single-pass type II membrane protein
  Evidence for the pathway: experimental (PMID:37897038)
Member: Taxane 2'-alpha-hydroxylase, gene T2'aOH, UniProt A0AA38FKT3, EC 1.14.14.193
  3'-N-debenzoyl-2'-deoxytaxol + reduced [NADPH--hemoprotein reductase] + O2 => 3'-N-debenzoyltaxol + oxidized [NADPH--hemoprotein reductase] + H2O + H(+) [RHEA:42492] PMID:37897038
  Cofactors: heme
  Location: Endoplasmic reticulum membrane; Single-pass type II membrane protein
  Function: Monooxygenase involved in the biosynthesis of the natural product tetracyclic diterpenoid paclitaxel (taxol), a chemotherapy medication used against several types of solid cancers (PubMed:37897038, Ref.5). Catalyzes the conversion of 3'-N-debenzoyl-2'-deoxytaxol to 3'-N-debenzoyltaxol, and of 10-deacetyl-N-debenzoyl-2'-deoxy-taxol to 10-deacetyl-N-debenzoyl-taxol (PubMed:37897038, Ref.5).
  Evidence for the pathway: experimental (PMID:37897038)
Member: Taxane 2-alpha-hydroxylase, gene T2AOH, UniProt Q5S1U2, EC 1.14.14.183
  taxusin + reduced [NADPH--hemoprotein reductase] + O2 => 2alpha-hydroxytaxusin + oxidized [NADPH--hemoprotein reductase] + H2O + H(+) [RHEA:71399] PMID:37897038, PMID:38271490
  7beta-hydroxytaxusin + reduced [NADPH--hemoprotein reductase] + O2 => 2alpha,7beta-dihydroxytaxusin + oxidized [NADPH--hemoprotein reductase] + H2O + H(+) [RHEA:71407] PMID:37897038, PMID:38271490
  Cofactors: heme
  Location: Microsome membrane; Single-pass type II membrane protein. Endoplasmic reticulum membrane; Single-pass type II membrane protein
  Function: Monooxygenase involved in the biosynthesis of the natural product tetracyclic diterpenoid paclitaxel (taxol), a chemotherapy medication used against several types of solid cancers (PubMed:37897038, PubMed:38271490). Catalyzes the conversion of taxusin to 2-alpha-hydroxytaxusin in taxol biosynthesis (PubMed:37897038, PubMed:38271490). Catalyzes the conversion of 7-beta-hydroxytaxusin to 2-alpha-7-beta-hydroxytaxusin in taxol biosynthesis (PubMed:37897038, PubMed:38271490).
  Evidence for the pathway: experimental (PMID:37897038, PMID:38271490)
Member: Taxadiene 5-alpha-hydroxylase 1, gene T5aOH, UniProt A0AA38CDN5, EC 1.14.14.176
  taxa-4(5),11(12)-diene + reduced [NADPH--hemoprotein reductase] + O2 => taxa-4(20),11-dien-5alpha-ol + oxidized [NADPH--hemoprotein reductase] + H2O + H(+) [RHEA:14049] PMID:34267359, PMID:37897038, PMID:38129385, PMID:38271490
  Cofactors: heme
  Location: Endoplasmic reticulum membrane; Single-pass type II membrane protein
  Evidence for the pathway: experimental (PMID:34267359, PMID:37897038, PMID:38129385, PMID:38271490)
Member: Taxane 7-beta-hydroxylase, gene T7BOH, UniProt Q6JLD0, EC 1.14.14.182
  taxusin + reduced [NADPH--hemoprotein reductase] + O2 => 7beta-hydroxytaxusin + oxidized [NADPH--hemoprotein reductase] + H2O + H(+) [RHEA:31975] PMID:37897038, PMID:38271490
  2alpha-hydroxytaxusin + reduced [NADPH--hemoprotein reductase] + O2 => 2alpha,7beta-dihydroxytaxusin + oxidized [NADPH--hemoprotein reductase] + H2O + H(+) [RHEA:71403] PMID:37897038, PMID:38271490
  7beta-hydroxytaxusin + reduced [NADPH--hemoprotein reductase] + O2 => 2alpha,7beta-dihydroxytaxusin + oxidized [NADPH--hemoprotein reductase] + H2O + H(+) [RHEA:71407] PMID:37897038
  Cofactors: heme
  Location: Microsome membrane; Single-pass type II membrane protein. Endoplasmic reticulum membrane; Single-pass type II membrane protein
  Function: Monooxygenase involved in the biosynthesis of the natural product tetracyclic diterpenoid paclitaxel (taxol), a chemotherapy medication used against several types of solid cancers (PubMed:37897038, PubMed:38271490). Catalyzes the conversion of taxusin to 7-beta-hydroxytaxusin in taxol biosynthesis (PubMed:37897038, PubMed:38271490). Catalyzes the conversion of 2-alpha-hydroxytaxusin to 2-alpha-7-beta-hydroxytaxusin in taxol biosynthesis (PubMed:37897038, PubMed:38271490).
  Evidence for the pathway: experimental (PMID:37897038, PMID:38271490)
Member: Taxane 9-alpha-oxidase, gene T9aO, UniProt A0AA38GMP9, EC 1.14.20.16
  4alpha,5beta-5,20-epoxytax-11-ene-4,9-diol + 2-oxoglutarate + O2 => 4alpha-hydroxy-5beta-5,20-epoxytax-11-en-9-one + succinate + CO2 + H2O [RHEA:82111] PMID:37897038
  Cofactors: Fe(2+)
  Evidence for the pathway: experimental (PMID:37897038)
Member: Taxane 9-alpha-hydroxylase 1, gene T9aOH, UniProt A0A291FB00, EC 1.14.14.185
  4alpha,5beta-5,20-epoxytax-11-ene-4-ol + reduced [NADPH--hemoprotein reductase] + O2 => 4alpha,5beta-5,20-epoxytax-11-ene-4,9-diol + oxidized [NADPH--hemoprotein reductase] + H2O + H(+) [RHEA:79167] PMID:37897038, PMID:38271490
  Cofactors: heme
  Location: Endoplasmic reticulum membrane; Single-pass type II membrane protein
  Evidence for the pathway: experimental (PMID:37897038, PMID:38271490)
Member: Taxane oxetanase 1, gene TOT1, UniProt A0AA38FCJ6, EC 1.14.14.191
  taxa-4(20),11-dien-5alpha-yl acetate + reduced [NADPH--hemoprotein reductase] + O2 => 5,20-epoxytaxa-11-en-4alpha-yl acetate + oxidized [NADPH--hemoprotein reductase] + H2O + H(+) [RHEA:84799] PMID:38271490
  taxa-4(20),11-diene-2alpha,5alpha,7beta,9alpha,10beta,13alpha-hexayl hexaacetate + reduced [NADPH--hemoprotein reductase] + O2 => 1-dehydroxybaccatin IV + oxidized [NADPH--hemoprotein reductase] + H2O + H(+) [RHEA:84847] PMID:38271490
  Cofactors: heme
  Location: Endoplasmic reticulum membrane; Single-pass membrane protein
  Evidence for the pathway: experimental (PMID:38271490)
Member: C4-beta,C20-epoxidase, gene ctg12088_gene.1, UniProt A0AA38C2V5, EC 1.14.11.-
  Cofactors: Fe(2+)
  Location: Endoplasmic reticulum
  Function: C20-epoxidase involved in the biosynthesis of the natural product tetracyclic diterpenoid paclitaxel (taxol), a chemotherapy medication used against several types of solid cancers (PubMed:37897038). Catalyzes the conversion of taxa-4(5),11(12)-diene (endotaxadiene) and taxa-4(20),11(12)-diene (exotaxadiene) to 4beta,20-taxadiene, and of taxusin to taxusin-4beta,20-epoxide (PubMed:37897038).
  Evidence for the pathway: experimental (PMID:37897038)

Sub-pathway: taxa-4(20),11-dien-5alpha-ol from geranylgeranyl diphosphate
Step 1 of 2: Taxadiene synthase 1, chloroplastic, gene TDC1, UniProt Q9FT37, EC 4.2.3.17
  (2E,6E,10E)-geranylgeranyl diphosphate => taxa-4(5),11(12)-diene + diphosphate [RHEA:20912] PMID:34267359, PMID:37897038, PMID:38271490
  Cofactors: Mg(2+)
  Location: Plastid, chloroplast
  Evidence for the pathway: experimental (PMID:34267359, PMID:37897038, PMID:38271490)
Step 1 of 2: Taxadiene synthase 2, chloroplastic, gene TDC2, UniProt A0AA38CJ97, EC 4.2.3.17
  (2E,6E,10E)-geranylgeranyl diphosphate => taxa-4(5),11(12)-diene + diphosphate [RHEA:20912] PMID:34267359
  Cofactors: Mg(2+)
  Location: Plastid, chloroplast
  Evidence for the pathway: experimental (PMID:34267359)

Sub-pathway: 10-deacetyl-2-debenzoylbaccatin III from taxa-4(20),11-dien-5alpha-ol
Step 1 of 3: Taxadien-5-alpha-ol O-acetyltransferase, gene TAT, UniProt Q8S9G6, EC 2.3.1.162
  taxa-4(20),11-dien-5alpha-ol + acetyl-CoA => taxa-4(20),11-dien-5alpha-yl acetate + CoA [RHEA:22028] PMID:10666320, PMID:37897038, PMID:38271490
  Location: Endoplasmic reticulum
  Function: Acyltransferase involved in the biosynthesis of the natural product tetracyclic diterpenoid paclitaxel (taxol), a chemotherapy medication used against several types of solid cancers (PubMed:10666320, PubMed:37897038, PubMed:38271490). Catalyzes the conversion of taxadiene-5alpha-ol to taxadiene-5alpha-yl acetate (PubMed:10666320, PubMed:37897038, PubMed:38271490).
  Evidence for the pathway: experimental (PMID:10666320, PMID:37897038, PMID:38271490)
Step 2 of 3: Taxane 10-beta-hydroxylase, gene T10bOH, UniProt A0AA38F8X5, EC 1.14.14.105
  taxa-4(20),11-dien-5alpha-yl acetate + reduced [NADPH--hemoprotein reductase] + O2 => 10beta-hydroxytaxa-4(20),11-dien-5alpha-yl acetate + oxidized [NADPH--hemoprotein reductase] + H2O + H(+) [RHEA:15241] PMID:37897038
  Cofactors: heme
  Location: Membrane; Single-pass type II membrane protein
  Evidence for the pathway: experimental (PMID:37897038)

Sub-pathway: baccatin III from 10-deacetyl-2-debenzoylbaccatin III
Step 1 of 2: 2-alpha-hydroxytaxane 2-O-benzoyltransferase, gene TBT, UniProt A0AA38GTP3, EC 2.3.1.166
  10-deacetyl-2-debenzoylbaccatin III + benzoyl-CoA => 10-deacetylbaccatin III + CoA [RHEA:18741] PMID:37897038, PMID:38271490
  Evidence for the pathway: experimental (PMID:37897038, PMID:38271490)
Step 2 of 2: 10-deacetyl baccatin III-10-O-acetyl transferase, gene DBAT, UniProt B5KRF6, EC 2.3.1.167
  10-deacetylbaccatin III + acetyl-CoA => baccatin III + CoA [RHEA:20137] PMID:37897038
  Function: Acyltransferase involved in the biosynthesis of the natural product tetracyclic diterpenoid paclitaxel (taxol), a chemotherapy medication used against several types of solid cancers (PubMed:37897038, Ref.5). Exhibits a regiospecificity toward the 10-hydroxyl group of the taxane ring in its substrate 10-deacetylbaccatin III to catalyzes its conversion to baccatin III (PubMed:37897038, Ref.5). Supports also the conversion of 10-deacetyl-N-debenzoyl-2'-deoxy-taxol, 10-deacetyl-N-debenzoyl-taxol and 10-deacetyl-taxol to N-debenzoyl-2'-deoxy-taxol, N-debenzoyl-taxol and taxol, respectively (PubMed:37897038, Ref.5).
  Evidence for the pathway: experimental (PMID:37897038)

Pathway: taxol biosynthesis (alkaloid biosynthesis) in Taxus chinensis (Chinese yew) (Taxus wallichiana var. chinensis).
